Decitabine
Cricetulus griseus, Comparative Toxicogenomics Database, MeSH D000077209

Interactions in context:
- [Decitabine results in decreased activity of DNMT1 protein] which results in increased susceptibility to Cisplatin (PMID 18314485)
- Decitabine inhibits the reaction [Doxycycline results in increased activity of RORC protein] (PMID 30818834)
- [Decitabine results in decreased methylation of TK1 gene modified form] which affects the susceptibility to Zidovudine (PMID 8464912)
- Decitabine inhibits the reaction [Camptothecin results in decreased activity of TOP1 protein] (PMID 19201781)
